Emerging Role of Hepatic Ketogenesis in Fatty Liver Disease
Emerging Role of Hepatic Ketogenesis in Fatty Liver Disease. Raja Gopal Reddy Mooli, et al. Front Physiol. 2022;13:946474. PMC9289363, F3

Adaptive and pathological significance of hepatic ketogenesis in NAFL. Under hepatic ketogenesis sufficient conditions, the increased fatty acid entry into the liver during fasting and HFD can efficiently enter into ketogenesis pathway and protects from excessive accumulation of lipids and thereby lipotoxicity. On the other hand, under insufficient hepatic ketogenesis condition, the excess fatty acids result in the accumulation of acetyl-CoA and enter to TCA cycle, and thereby increasing gluconeogenesis and DNL. Thus, continuous accumulation of fatty acids results in lipotoxicity and NAFL progression.
